RBM45: pathway-derived functional interactions
Reactome functional interaction network. Organism: Homo sapiens.

RBM45 is acted on by [expression control] CEBPB, ELF1.